hsa-miR-662
Homo sapiens, DIANA-TarBase

Experimentally supported targets (20):
ECPAS, HIPK3, CSRP1, DARS2, RAB23, ABI2, PRRX1, CNN2, FLNC, PIKFYVE, CEMIP, SLIT2, NBPF1, PPP1CA, XRN2, SPATA2, MAP1B, HNRNPH3, CSF3, EEF1A1
